Parp1: innate immunity interactions
Curated in InnateDB. Organism: Mus musculus.

Nbn, Mre11a, Rpa1 and Atr physically associate with Parp1 (physical association). chromatin immunoprecipitation assay, fibroblast, embryonic fibroblast cell line, PMID 22246237
Parp1 and Chek1 physically associate with Nr1i2 (physical association). anti bait coimmunoprecipitation, fibroblast, embryonic fibroblast cell line, PMID 24356582
Parp1 physically associates with Il1b promoter (physical association; Il1b DNA). chromatin immunoprecipitation assay, microglial cell, brain, PMID 25161822
Parp1 physically associates with Tnf promoter (physical association; Tnf DNA). chromatin immunoprecipitation assay, microglial cell, brain, PMID 25161822